Organism: not recorded

## Reactions catalysed
L-Aspartic acid + Water + Oxygen <=> Oxalacetic acid + Ammonia + Hydrogen peroxide
L-Phenylalanine + Water + Oxygen => Phenylpyruvic acid + Ammonia + Hydrogen peroxide
L-Tyrosine + Water + Oxygen => 4-Hydroxyphenylpyruvic acid + Ammonia + Hydrogen peroxide
L-Methionine + Water + Oxygen => 2-Oxo-4-methylthiobutanoic acid + Ammonia + Hydrogen peroxide

Enzyme or complex: L-amino-acid oxidase (Interleukin 4 induced 1, IL4I1, UniProt F1N191)